mRNAs-With-PolyA-Tails (cpd28515) in ModelSEED biochemistry

Synonyms: a mRNA with poly(A) tail

MetaCyc mRNAs-With-PolyA-Tails

Consumed in:
- mRNAs-With-PolyA-Tails <=> AMP (rxn17798, EC 3.1.13.4)
- H2O + mRNAs-With-PolyA-Tails <=> AMP + mRNAs (rxn41521, EC 3.1.13.4)